Organism: Saccharomyces cerevisiae S288C
Source: Saccharomyces Genome Database

Activated targets (1):
- RPS31 (YLR167W), ubiquitin-40S ribosomal protein eS31 RPS31 fusion protein: co-immunoprecipitation

Regulator: MCA1
Regulator gene: YOR197W, Ca(2+)-dependent cysteine protease MCA1
